U2af1 (MGI:MGI:98884)
GO-CAM causal activity model. Organism: Mus musculus.

Annotated activities:
- U2af1 has RS domain binding; input Rsrc1 [physical interaction: PMID 15798186]